Organism: Mus musculus
Source: TRRUST v2
Content: regulatory links found by sentence-based text mining and checked by hand

Activated targets (13):
- Pdgfra (platelet derived growth factor receptor, alpha polypeptide): PMID 21397860
- Mme (membrane metallo endopeptidase): PMID 24895167
- Tbx21 (T-box 21): PMID 22685315
- Fgf10 (fibroblast growth factor 10): PMID 22972545
- Postn (periostin, osteoblast specific factor): PMID 12210745
- Hoxa9 (homeobox A9): PMID 23982216
- Runx3 (runt related transcription factor 3): PMID 22685315
- Tek (TEK receptor tyrosine kinase): PMID 24023872
- Fgfr2 (fibroblast growth factor receptor 2): PMID 22972545
- Alx3 (aristaless-like homeobox 3): PMID 23181698
- Zyx (zyxin): PMID 19439447
- Tbx20 (T-box 20): PMID 20804746
- Il12rb2 (interleukin 12 receptor, beta 2): PMID 22685315

Repressed targets (8):
- Cdh1 (cadherin 1): PMID 21876555
- Sox9 (SRY (sex determining region Y)-box 9): PMID 22532563
- Ckm (creatine kinase, muscle): PMID 18211587, 9168805
- Tnf (tumor necrosis factor): PMID 16831897
- Trp53 (transformation related protein 53): PMID 23291986, 22975381
- Il6ra (interleukin 6 receptor, alpha): PMID 23935104
- Esr1 (estrogen receptor 1 (alpha)): PMID 22056872
- Cdkn1a (cyclin dependent kinase inhibitor 1A): PMID 18211587

Targets, direction not stated (8):
- Abcg2 (ATP binding cassette subfamily G member 2 (Junior blood group)): PMID 26122848
- Brd4 (bromodomain containing 4): PMID 24525235
- Col2a1 (collagen, type II, alpha 1): PMID 20804746
- Dkk1 (dickkopf WNT signaling pathway inhibitor 1): PMID 18453541
- Fgf2 (fibroblast growth factor 2): PMID 11169739
- Shh (sonic hedgehog signaling molecule): PMID 20826535
- Sox10 (SRY (sex determining region Y)-box 10): PMID 23555309
- Zeb1 (zinc finger E-box binding homeobox 1): PMID 21317430

Transcription factor: Twist1 (twist basic helix-loop-helix transcription factor 1)
